Organism: Mus musculus
Source: CORUM 5.0

Subunits:
- Kat2b
- Rara
- Rxrb

Complex: Kat2b-Rara-Rxrb complex